Bmp1-pyrrole-2-carboxylate (cpd36872) in ModelSEED biochemistry

formula C19H29N4O9PR2S, charge 0; SMILES *[NH2+][C@@H](COP(=O)([O-])OCC(C)(C)[C@@H](O)C(=O)NCCC(=O)NCCSC(=O)c1ccc[nH]1)C(*)=O

Synonyms: a 1H-pyrrole-2-carbonyl-[Bmp1 prolyl-carrier protein]

MetaCyc Bmp1-pyrrole-2-carboxylate

Formed in:
- 2 ETF-Oxidized + Bmp1-L-proline <=> H+ + 2 ETF-Reduced + Bmp1-pyrrole-2-carboxylate (rxn41746, EC 1.3.8.14)
Consumed in:
- O2 + H+ + HBr + FADH2 + Bmp1-pyrrole-2-carboxylate <=> 2 H2O + FAD + Bmp1-monobromopyrrole-2-carboxylate (rxn45851)
- 3 O2 + 3 H+ + 3 HBr + 3 FADH2 + Bmp1-pyrrole-2-carboxylate <=> 6 H2O + 3 FAD + Bmp1-tribromopyrrole-2-carboxylate (rxn47162, EC 1.14.19.57)